Ortholog: omega-hydroxyceramide transacylase
KEGG ortholog K16813
Symbol: PNPLA1
EC: 2.3.1.296

Pathways
* Cornified envelope formation (map04382)

Diseases
* Autosomal recessive congenital ichthyosis (H00734)

Functional classification
* KEGG Orthology (KO) > Not Included in Pathway or Brite > Unclassified: metabolism > Enzymes with EC numbers
* Enzymes > 2. Transferases > 2.3  Acyltransferases > 2.3.1  Transferring groups other than aminoacyl groups > 2.3.1.296  omega-hydroxyceramide transacylase

Genes in model organisms
* Homo sapiens (human): PNPLA1
* Mus musculus (house mouse): Pnpla1
* Rattus norvegicus (rat): Pnpla1

References
* Wilson PA et al. Characterization of the human patatin-like phospholipase family. J Lipid Res 47:1940-9 (2006) doi:10.1194/jlr.M600185-JLR200
* Ohno Y et al. PNPLA1 is a transacylase essential for the generation of the skin barrier lipid omega-O-acylceramide. Nat Commun 8:14610 (2017) doi:10.1038/ncomms14610
